# butanoyl-CoA dehydrogenase complex (NAD+, ferredoxin)
EC 1.3.1.109
Class: Oxidoreductases > Acting on the CH-CH group of donors > With NAD+ or NADP+ as acceptor
Systematic name: butanoyl-CoA:NAD+, ferredoxin oxidoreductase
Also called: bifurcating butyryl-CoA dehydrogenase; butyryl-CoA dehydrogenase/Etf complex; Etf-Bcd complex; bifurcating butanoyl-CoA dehydrogenase; butanoyl-CoA dehydrogenase/Etf complex; butanoyl-CoA dehydrogenase (NAD+, ferredoxin)

Reaction
  butanoyl-CoA + 2 NAD+ + 2 reduced ferredoxin [iron-sulfur] cluster = (E)-but-2-enoyl-CoA + 2 NADH + 2 oxidized ferredoxin [iron-sulfur] cluster

Reactions in KEGG
  Butanoyl-CoA + 2 NAD+ + 2 Reduced ferredoxin <=> Crotonoyl-CoA + 2 NADH + 2 Oxidized ferredoxin (R11675)

Substrates
  butanoyl-CoA; NAD+; reduced ferredoxin [iron-sulfur] cluster

Products
  (E)-but-2-enoyl-CoA; NADH; oxidized ferredoxin [iron-sulfur] cluster

Comment
  The enzyme is a complex of a flavin-containing dehydrogenase component (Bcd) and an electron-transfer flavoprotein dimer (EtfAB). The enzyme complex, isolated from the bacteria Acidaminococcus fermentans and butanoate-producing Clostridia species, couples the exergonic reduction of (E)-but-2-enoyl-CoA to butanoyl-CoA by NADH to the endergonic reduction of ferredoxin by NADH, using electron bifurcation to overcome the steep energy barrier in ferredoxin reduction.

History
  EC 1.3.1.109 created 2015, modified 2021

References
  Li F et al. Coupled ferredoxin and crotonyl coenzyme A (CoA) reduction with NADH catalyzed by the butyryl-CoA dehydrogenase/Etf complex from Clostridium kluyveri. J Bacteriol 190:843-50 (2008) PMID:17993531
  Aboulnaga el-H et al. Effect of an oxygen-tolerant bifurcating butyryl coenzyme A dehydrogenase/electron-transferring flavoprotein complex from Clostridium difficile on butyrate production in Escherichia coli. J Bacteriol 195:3704-13 (2013) PMID:23772070
  Chowdhury NP et al. Studies on the mechanism of electron bifurcation catalyzed by electron transferring flavoprotein (Etf) and butyryl-CoA dehydrogenase (Bcd) of Acidaminococcus fermentans. J Biol Chem 289:5145-57 (2014) PMID:24379410
  Chowdhury NP et al. Reduction of ferredoxin or oxygen by flavin-based electron bifurcation in Megasphaera elsdenii. FEBS J 282:3149-60 (2015) PMID:25903584
